Organism: Homo sapiens

Regulation collected from pathway and interaction resources:
- FOXH1 (Forkhead box protein H1) induces transcription of [this gene product] [ExTRI, NTNU.Curated; PMID 15982639, 17568773, 18336814]

Intercellular roles and location: intracellular

Target: MIXL1
Identifier: Q9H2W2
Protein name: Homeobox protein MIXL1